One subsystem of Ankrah2021 - Genome scale metabolic model of Drosophila gut microbe Lactobacillus brevis (BioModels MODEL2002040005), a genome-scale metabolic model of Levilactobacillus brevis: 5 reactions and 6 genes.

reaction | equation | compartment | EC | gene rule | PMID
Sorbitol-6-phosphate dehydrogenase | NAD+ + D-Sorbitol 6-phosphate <=> D-Fructose 6-phosphate + H+ + NADH | cytoplasm | 1.1.1.140 | LbDm2_0297 or LbDm2_0168 or LbDm2_0168 | -
Xylose isomerase | D-Glucose <=> D-Fructose | cytoplasm | 5.3.1.5 | LbDm2_1152 | -
Hexokinase (D-fructose:ATP) | ATP + D-Fructose => ADP + D-Fructose 6-phosphate + H+ | cytoplasm | 2.7.1.4 | LbDm2_1728 or LbDm2_1728 or LbDm2_1728 | -
F1PK | ATP + D-Fructose 1-phosphate => ADP + D-Fructose 1,6-bisphosphate + H+ | cytoplasm | 2.7.1.56 | no_Lb_equivalent | -
Rhamnulokinase | ATP + L-Rhamnulose => ADP + H+ + L-Rhamnulose 1-phosphate | cytoplasm | 2.7.1.5 | LbDm2_2122 | -

Genes: LbDm2_0297, LbDm2_0168, LbDm2_1728, LbDm2_1152, no_Lb_equivalent, LbDm2_2122

Subsystem: Fructose and mannose metabolism